ATP:L-homoserine O-phosphotransferase
KEGG reaction R01771

## Equation
ATP + L-Homoserine <=> ADP + O-Phospho-L-homoserine

## Compounds
- ATP (C00002, C10H16N5O13P3)
- ADP (C00008, C10H15N5O10P2)
- L-Homoserine (C00263, C4H9NO3)
- O-Phospho-L-homoserine (C01102, C4H10NO6P)

## Substrate-product pairs
- ATP / ADP (RC00002)
- L-Homoserine / O-Phospho-L-homoserine (RC00017)

## Pathways
- Glycine, serine and threonine metabolism (map00260)
- Cysteine and methionine metabolism (map00270)
- Metabolic pathways (map01100)
- Biosynthesis of secondary metabolites (map01110)
- Microbial metabolism in diverse environments (map01120)
- Biosynthesis of amino acids (map01230)

## Modules
- Threonine biosynthesis, aspartate => homoserine => threonine (M00018)

## Enzymes
- homoserine kinase (EC 2.7.1.39)

## Orthologs
- homoserine kinase (thrB, K00872): budding yeast THR1; Arabidopsis HSK; E. coli thrB
- phosphoserine / homoserine phosphotransferase (thrH, K02203)
- homoserine kinase type II (thrB2, K02204)

## Cross-references
- RHEA: 13988
